Reaction: H2O + 2 2,6-Dichloroindophenol + Phthalazine <-> 1(2H)-Phthalazinone + 2 Reduced 2,6-dichlorophenolindophenol (SABIO-RK)
MetaNetX Reaction: MNXR172066

Homo sapiens: aldehyde oxidase (EC 1.2.3.1), AOX1 (Q06278). Source: The impact of single nucleotide polymorphisms on human aldehyde oxidase (PMID 22279051).
  - H2O + 2,6-Dichloroindophenol + Phthalazine => 1(2H)-Phthalazinone + Reduced 2,6-dichlorophenolindophenol; tissue blood; rate law Michaelis-Menten; recombinant; pH 7.5, 25 °C; concentration(Phthalazine) 1e-07 to 0.0001 M, concentration(unknown compound) 2e-07 to 6e-07 M, concentration(2,6-Dichloroindophenol) 0.0001 M, Km(Phthalazine) 1.3e-06 ± 3e-07 M, kcat/Km(Phthalazine) 7.183e+04 ± 1.117e+04 M^-1 s^-1, kcat 0.09333 ± 0.003333 s^-1
  - Phthalazine + H2O + 2,6-Dichloroindophenol => 1(2H)-Phthalazinone + Reduced 2,6-dichlorophenolindophenol; tissue blood; rate law Michaelis-Menten; recombinant; pH 7.5, 25 °C; concentration(2,6-Dichloroindophenol) 0.0001 M, kcat/Km(Phthalazine) 2.95e+04 ± 1.117e+04 M^-1 s^-1, concentration(unknown compound) 2e-07 to 6e-07 M, Km(Phthalazine) 1.3e-06 ± 3e-07 M, kcat 0.03833 ± 0.003333 s^-1, concentration(Phthalazine) 1e-07 to 0.0001 M
  - Phthalazine + 2,6-Dichloroindophenol + H2O => 1(2H)-Phthalazinone + Reduced 2,6-dichlorophenolindophenol; tissue blood
  - H2O + 2,6-Dichloroindophenol + Phthalazine => Reduced 2,6-dichlorophenolindophenol + 1(2H)-Phthalazinone; tissue blood
  - Phthalazine + H2O + 2,6-Dichloroindophenol => Reduced 2,6-dichlorophenolindophenol + 1(2H)-Phthalazinone; tissue blood
  - 2,6-Dichloroindophenol + Phthalazine + H2O => 1(2H)-Phthalazinone + Reduced 2,6-dichlorophenolindophenol; tissue blood
  - 2,6-Dichloroindophenol + H2O + Phthalazine => Reduced 2,6-dichlorophenolindophenol + 1(2H)-Phthalazinone; tissue blood
  - 2,6-Dichloroindophenol + H2O + Phthalazine => 1(2H)-Phthalazinone + Reduced 2,6-dichlorophenolindophenol; tissue blood
  - Phthalazine + H2O + 2,6-Dichloroindophenol => 1(2H)-Phthalazinone + Reduced 2,6-dichlorophenolindophenol; tissue blood